L-arabinose degradation via L-ribulose in Staphylococcus aureus (strain Mu3 / ATCC 700698)

Class: Carbohydrate degradation

Sub-pathway: D-xylulose 5-phosphate from L-arabinose (bacterial route)
Step 2 of 3: Ribulokinase, gene araB (SAHV_0550), UniProt A7WYY2, EC 2.7.1.16
  D-ribulose + ATP = D-ribulose 5-phosphate + ADP + H(+) [RHEA:17601]
  L-ribulose + ATP = L-ribulose 5-phosphate + ADP + H(+) [RHEA:22072]
  Evidence for the pathway: by sequence model
